MNXR181953: aldehyde dehydrogenase [NAD(P)+]

Reaction: (R)-lactate + 2 H(+) + NADPH = NADP(+) + (S)-lactaldehyde + H2O
Mass and charge balanced.
Compounds:
- (R)-lactate (MNXM1371362; chebi:16004), C3H5O3, charge -1, SMILES C[C@@H](O)C(=O)[O-]
- H(+) (MNXM1; mnx:PROTON), H, charge 1, SMILES [H+]
- NADPH (MNXM738702; chebi:57783), C21H26N7O17P3, charge -4, SMILES NC(=O)C1=CN([C@@H]2O[C@H](COP(=O)([O-])OP(=O)([O-])OC[C@H]3O[C@@H](N4C=NC5=C4N=CN=C5N)[C@H](OP(=O)([O-])[O-])[C@@H]3O)[C@@H](O)[C@H]2O)C=CC1
- NADP(+) (MNXM5; chebi:58349), C21H25N7O17P3, charge -3, SMILES NC(=O)C1=CC=C[N+]([C@@H]2O[C@H](COP(=O)([O-])OP(=O)([O-])OC[C@H]3O[C@@H](N4C=NC5=C4N=CN=C5N)[C@H](OP(=O)([O-])[O-])[C@@H]3O)[C@@H](O)[C@H]2O)=C1
- (S)-lactaldehyde (MNXM732880; chebi:18041), C3H6O2, charge 0, SMILES C[C@H](O)C=O
- H2O (WATER; mnx:WATER), H2O, charge 0, SMILES [H]O[H]
EC numbers: 1.2.1.5 (aldehyde dehydrogenase [NAD(P)(+)])

The same reaction in each source database:
- ModelSEED rxn36644 (aldehyde dehydrogenase [NAD(P)+]; ALDEHYDE-DEHYDROGENASE-NADORNOP+-RXN.c.metaexp.D-LACTATE_LACTALD_NADP_NADPH; ALDH; aldehyde:NAD(P)+ oxidoreductase): H2O + NADP + L-Lactaldehyde = NADPH + 2 H+ + D-Lactate
